One subsystem of iKS1317 (BioModels BIOMD0000001087), a genome-scale metabolic model of an unnamed organism: 23 reactions and 18 genes.
The model assigns no subsystems; reactions are grouped by the KEGG pathway of their KEGG reaction, so a group may be only a fragment of its pathway.

reaction | equation | compartment | EC | gene rule | PMID
alcohol dehydrogenase (glycerol) | D-Glyceraldehyde + H+ + Nicotinamide adenine dinucleotide - reduced <=> Glycerol + Nicotinamide adenine dinucleotide | cytoplasm | 1.1.1.72 | SCJ12.11c [SCO0199] or SCO0259 or 2SC7G11.24 [SCO5262] or SC9H11.16c. [SCO7362] | -
alcohol dehydrogenase (glycerol, NADP) | D-Glyceraldehyde + H+ + Nicotinamide adenine dinucleotide phosphate - reduced <=> Glycerol + Nicotinamide adenine dinucleotide phosphate | cytoplasm | 1.1.1.2, 1.1.1.21, 1.1.1.372 | 2SCK31.05 [SCO4945] or SCD95A.04 [SCO4271] | -
Glycerol dehydrogenase | Glycerol + Nicotinamide adenine dinucleotide => Dihydroxyacetone + H+ + Nicotinamide adenine dinucleotide - reduced | cytoplasm | 1.1.1.6 | SC6A5.03 [SCO6754] | -
dihydroxyacetone kinase | ATP + Dihydroxyacetone => ADP + Dihydroxyacetone phosphate + H+ | cytoplasm | 2.7.1.29 | SCF55.04c [SCO0580] | -
glycerol kinase | ATP + Glycerol => ADP + Glycerol 3-phosphate + H+ | cytoplasm | 2.7.1.30 | glpK [SCO0509] or SCO1660 or SC8F11.30 [SCO7004] | -
D-Glyceraldehyde dehydrogenase | D-Glyceraldehyde + H2O + Nicotinamide adenine dinucleotide <=> (R)-Glycerate + 2 H+ + Nicotinamide adenine dinucleotide - reduced | cytoplasm | 1.2.1.3 | SCO1174 or SCI30A.27c [SCO1706] or SCE9.27c [SCO3420] or SCK13.05c [SCO4913] or SC5H4.03 [SCO5679] | -
glycerate kinase | ATP + (R)-Glycerate => 3-Phospho-D-glycerate + ADP + H+ | cytoplasm | 2.7.1.31 | SC6G10.18 [SCO2145] or SC9C7.02 [SCO6466] | -
Phosphatidate phosphatase (n-C12:0) | H2O + 1,2-didodecanoyl-sn-glycerol 3-phosphate => 1,2-Diacyl-sn-glycerol (didodecanoyl, n-C12:0) + Phosphate | cytoplasm | 3.1.3.4 | - | -
Phosphatidate phosphatase (n-C14:0) | H2O + 1,2-ditetradecanoyl-sn-glycerol 3-phosphate => 1,2-Diacyl-sn-glycerol (ditetradecanoyl, n-C14:0) + Phosphate | cytoplasm | 3.1.3.4 | - | -
Phosphatidate phosphatase (n-C14:1) | H2O + 1,2-ditetradec-7-enoyl-sn-glycerol 3-phosphate => 1,2-Diacyl-sn-glycerol (ditetradec-7-enoyl, n-C14:1) + Phosphate | cytoplasm | 3.1.3.4 | - | -
Phosphatidate phosphatase (n-C15:0) | H2O + 1,2-dipentadecanoyl-sn-glycerol 3-phosphate => 1,2-Diacyl-sn-glycerol (dipentadecanoyl, n-C15:0) + Phosphate | cytoplasm | 3.1.3.4 | - | -
Phosphatidate phosphatase (n-C16:0) | H2O + 1,2-dihexadecanoyl-sn-glycerol 3-phosphate => 1,2-Diacyl-sn-glycerol (dihexadecanoyl, n-C16:0) + Phosphate | cytoplasm | 3.1.3.4 | - | -
Phosphatidate phosphatase (n-C16:1) | H2O + 1,2-dihexadec-9-enoyl-sn-glycerol 3-phosphate => 1,2-Diacyl-sn-glycerol (dihexadec-9-enoyl, n-C16:1) + Phosphate | cytoplasm | 3.1.3.4 | - | -
Phosphatidate phosphatase (n-C17:0) | H2O + 1,2-diheptadecanoyl-sn-glycerol 3-phosphate => 1,2-Diacyl-sn-glycerol (diheptadecanoyl, n-C17:0) + Phosphate | cytoplasm | 3.1.3.4 | - | -
Phosphatidate phosphatase (n-C18:0) | H2O + 1,2-dioctadecanoyl-sn-glycerol 3-phosphate => 1,2-Diacyl-sn-glycerol (dioctadecanoyl, n-C18:0) + Phosphate | cytoplasm | 3.1.3.4 | - | -
Phosphatidate phosphatase (n-C18:1) | H2O + 1,2-dioctadec-11-enoyl-sn-glycerol 3-phosphate => 1,2-Diacyl-sn-glycerol (dioctadec-11-enoyl, n-C18:1) + Phosphate | cytoplasm | 3.1.3.4 | - | -
Phosphatidate phosphatase (ante-iso-C15:0) | H2O + 1,2-diante-isopentadecanoyl-sn-glycerol 3-phosphate => 1,2-Diacyl-sn-glycerol (diante-isopentadecanoyl, ante-iso-C15:0) + Phosphate | cytoplasm | 3.1.3.4 | - | -
Phosphatidate phosphatase (ante-iso-C17:0) | H2O + 1,2-diante-isoheptadecanoyl-sn-glycerol 3-phosphate => 1,2-Diacyl-sn-glycerol (diante-isoheptadecanoyl, ante-iso-C17:0) + Phosphate | cytoplasm | 3.1.3.4 | - | -
Phosphatidate phosphatase (iso-C14:0) | H2O + 1,2-diisotetradecanoyl-sn-glycerol 3-phosphate => 1,2-Diacyl-sn-glycerol (diisotetradecanoyl, iso-C14:0) + Phosphate | cytoplasm | 3.1.3.4 | - | -
Phosphatidate phosphatase (iso-C15:0) | H2O + 1,2-diisopentadecanoyl-sn-glycerol 3-phosphate => 1,2-Diacyl-sn-glycerol (diisopentadecanoyl, iso-C15:0) + Phosphate | cytoplasm | 3.1.3.4 | - | -
Phosphatidate phosphatase (iso-C16:0) | H2O + 1,2-diisohexadecanoyl-sn-glycerol 3-phosphate => 1,2-Diacyl-sn-glycerol (diisohexadecanoyl, iso-C16:0) + Phosphate | cytoplasm | 3.1.3.4 | - | -
Phosphatidate phosphatase (iso-C17:0) | H2O + 1,2-diisoheptadecanoyl-sn-glycerol 3-phosphate => 1,2-Diacyl-sn-glycerol (diisoheptadecanoyl, iso-C17:0) + Phosphate | cytoplasm | 3.1.3.4 | - | -
Phosphatidate phosphatase (iso-C18:0) | H2O + 1,2-diisooctadecanoyl-sn-glycerol 3-phosphate => 1,2-Diacyl-sn-glycerol (diisooctadecanoyl, iso-C18:0) + Phosphate | cytoplasm | 3.1.3.4 | - | -

Genes: SCJ12.11c, SCO0259, 2SC7G11.24, SC9H11.16c., 2SCK31.05, SCD95A.04, SCF55.04c, SCO1174, SCI30A.27c, SCE9.27c, SCK13.05c, SC5H4.03, SC6A5.03, glpK, SCO1660, SC8F11.30, SC6G10.18, SC9C7.02

Subsystem: Glycerolipid metabolism